BirA regulon
Shewanella sp W3-18-1, RegPrecise 3

Biological process: Biotin biosynthesis
Effector: Biotin
Regulator family: BirA
Regulator locus tag: Sputw3181_0140
Regulog: BirA - Shewanellaceae
Regulator type: Transcription factor
Regulation mode: repressor
Size: 5 genes in 2 operons
Method: comparative genomics reconstruction; positions are relative to the first gene's start codon

Regulated operons:
- bioA. Site: CTGTCAACG-(15)-AGTTTACTA at -66 (score 7.5). Genes: bioA (Sputw3181_1662): Adenosylmethionine-8-amino-7-oxononanoate aminotransferase (EC 2.6.1.62).
- bioB-bioF-bioC-bioD. Site: TAGTAAACT-(15)-CGTTGACAG at -90 (score 7.5). Genes: bioB (Sputw3181_1663): Biotin synthase (EC 2.8.1.6); bioF (Sputw3181_1664): 8-amino-7-oxononanoate synthase (EC 2.3.1.47); bioC (Sputw3181_1665): Biotin synthesis protein bioC; bioD (Sputw3181_1666): Dethiobiotin synthetase (EC 6.3.3.3).
